MNXR151899: 2-haloacid dehalogenase (configuration-retaining)

Reaction: a halide anion (MNXM727915) + a (2S)-2-hydroxycarboxylate (MNXM732790) = an (S)-2-haloacid (MNXM96149) + H2O (WATER)
Not balanced or not checked.
EC numbers: 3.8.1.11 (2-haloacid dehalogenase (configuration-retaining))

The same reaction in each source database:
- MetaCyc 3.8.1.11-RXN: an (S)-2-halocarboxylate + H2O => an (S)-2-hydroxycarboxylate + a halide anion + H+
- Rhea 12072: an (S)-2-haloacid + H2O = a (2S)-2-hydroxycarboxylate + a halide anion + H(+)
